Organism: Homo sapiens

Ligands in cell-cell communication lists:
1. Glycerol: listed by MetaLinksDB; metabolite binding; score 545
2. Sulfate: listed by MetaLinksDB; metabolite binding; score 545

Receptor: ADGRG7
Protein name: Adhesion G protein-coupled receptor G7